Caption: Model for the turnover of P63 on the surface of type II cells. SP-A binds to P63 on the PM of type II cells (“a”) resulting in the: blockage of basal or stimulated surfactant secretion (“b”); initiation of a signaling cascade involving PI3-kinase and Akt (“c”); and internalization of the SP-A-P63 complex via a clathrin-mediated pathway (“d”). PI3-kinase is also stimulated by cAMP interaction with Epac, the exchange protein directly activated by cAMP (“e”). Activation of Akt results in the forward transport of P63 in the endoplasmic reticulum (ER) to the PM (“f”) and the stimulation of P63 recycling (“g”). The end result of the latter 2 pathways is the presence of a constant or elevated level of P63 on the cell surface necessary to maintain SP-A-mediated lipid uptake (“h”) and block further lamellar body (LB) exocytosis (“h”). E.E., early endosome; S.E., sorting endosome; R.E., recycling endosome; AC, adenyl cyclase.
Paper: Role of the PI3-kinase signaling pathway in trafficking of the surfactant protein A receptor P63 (CKAP4) on type II pneumocytes. Altaf S. Kazi, et al. Am J Physiol Lung Cell Mol Physiol. 2010 Dec;299(6):L794-L807. PMC3006267, Fig. 13
Pathway figure: The turnover of P63 on the surface of type II cells
